L-Serine-phosphoethanolamine
KEGG compound C03872
Also called: Serine phosphoethanolamine

Properties
- Formula: C5H13N2O6P
- Exact mass: 228.0511
- Mol weight: 228.14

Reactions
- CDP-ethanolamine + L-Serine <=> CMP + L-Serine-phosphoethanolamine (R02563, EC 2.7.8.4)
- L-Serine-phosphoethanolamine + H2O <=> L-Serine + Ethanolamine phosphate (R02817, EC 3.1.4.13)

Pathways
- Glycerophospholipid metabolism (map00564)

Cross-references
- PubChem: 6606
- NIKKAJI: J2.744.403B
